Relations of Homo sapiens GCH1 in Comparative Toxicogenomics Database, through Pathway Commons
Pathway Commons computed the links between genes from records about chemicals. Many just mean that two genes share a chemical or a treatment in the cited papers.

GCH1 controls production of sapropterin [PMID 11368234, 14551046, 25041251].
GCH1 has its expression controlled by APP; ESR2 [PMID 20404318]; IL1A; NOG [PMID 27188386]; TGFB1 [PMID 30165855].
GCH1 is affected by (S)-colchicine [PMID 24211769]; 17beta-estradiol [PMID 14699072, 20404318, 30165855, 31614463]; 2-methylcholine [PMID 21179406]; 5-aza-2'-deoxycytidine [PMID 19151715, 19194470]; Arsenic [PMID 25304211]; GW 501516 [PMID 22886847]; N(alpha)-methyl-L-tryptophan [PMID 31054353]; Nicotine [PMID 16949557]; Resveratrol [PMID 20610621]; S-(1,2-dichlorovinyl)-L-cysteine [PMID 35811015]; Zinc deficiency [PMID 18593933]; acrolein [PMID 32699268]; adenine [PMID 24211769]; all-trans-retinoic acid [PMID 21934132, 33167477]; alpha-pinene [PMID 32699268]; anthra[1,9-cd]pyrazol-6(2H)-one [PMID 12832416]; aristolochic acid A [PMID 33212167]; bisphenol A [PMID 36232920]; butanal [PMID 26079696]; cisplatin [PMID 24211769, 27392435]; copper(II) sulfate [PMID 19549813]; cyclosporin A [PMID 20106945, 25562108]; diazinon [PMID 22964155]; dicrotophos [PMID 28302478]; dioxygen [PMID 26516004].
GCH1 is affected by dorsomorphin [PMID 27188386]; ethyl methanesulfonate [PMID 23649840, 24211769]; folic acid [PMID 24657277]; formaldehyde [PMID 23649840]; lipopolysaccharide [PMID 25613284, 25890327, 35811015]; methotrexate [PMID 24657277]; methyl methanesulfonate [PMID 23649840, 24211769]; methylmercury chloride [PMID 23179753, 28001369]; mitomycin C [PMID 24211769]; nickel atom [PMID 25583101]; ozone [PMID 32699268]; paracetamol [PMID 26690555, 33387578]; sarin [PMID 19522546]; silicon dioxide [PMID 25895662]; sunitinib [PMID 31533062]; testosterone [PMID 33359661]; trichostatin A [PMID 24935251]; urethane [PMID 28818685]; valproic acid [PMID 21427059, 23179753, 24383497, 24935251, 25192806, 25979313 and 4 more]; volatile organic compound [PMID 32699268].